Candidate Homo sapiens genes, from OCR of the figure and alias matching: KYAT1, KYAT3, KYNU

Caption: Tryptophan Metabolic Pathways: Tryptophan is primarily metabolized via the kynurenine pathway (90%–95%), producing NAD+ and various neuroactive metabolites. A minor fraction (1%–2%) enters the serotonin pathway to form serotonin and melatonin. The indole pathway (4%–6%), driven by gut microbiota, generates indole derivatives such as tryptamine and indole-3-acetic acid, influencing host–microbiome interactions. Key enzymes, including IDO1, TDO, KMO, and KYNU, regulate these interconnected metabolic routes
Paper: IDO and TDO inhibitors in cancer immunotherapy: mechanisms, clinical development, and future directions. Raed M. Al-Zoubi, et al. Front Pharmacol. 2025;16(NA). PMC12481718, F1
Pathway figure: Tryptophan Metabolic Pathways: Tryptophan is primarily metabolized via the kynurenine pathway (90%–95%), producing NAD+ and various neuroactive metabolites
